MNXR157672: Galactolipid galactosyltransferase(16:1(9Z)/16:0)

Reaction: Digalactosyl-diacylglycerol(16:1(9Z)/16:0) + 1,2-Diacyl-sn-glycerol (1-(9Z)-octadecenoyl,2-(9Z)-hexadecenoyl, 18:1(9Z)/16:1(9Z)) = 1,2-Diacyl-3-O-galactosyl-sn-glycerol(16:1(9Z)/16:0) + Monogalactosyldiacylglycerol (1-(9Z)-octadecenoyl,2-(9Z)-hexadecenoyl, 18:1(9Z)/16:1(9Z))
Not balanced or not checked.
Compounds:
- Digalactosyl-diacylglycerol(16:1(9Z)/16:0) (MNXM1092839; biggM:dgdg1619Z160)
- 1,2-Diacyl-sn-glycerol (1-(9Z)-octadecenoyl,2-(9Z)-hexadecenoyl, 18:1(9Z)/16:1(9Z)) (MNXM147343; biggM:12dgr1819Z1619Z)
- 1,2-Diacyl-3-O-galactosyl-sn-glycerol(16:1(9Z)/16:0) (MNXM1093366; biggM:mgdg1619Z160)
- Monogalactosyldiacylglycerol (1-(9Z)-octadecenoyl,2-(9Z)-hexadecenoyl, 18:1(9Z)/16:1(9Z)) (MNXM147159; biggM:mgdg1819Z1619Z)

The same reaction in each source database:
- BiGG GGGT_HDE_PALM_6_h (Galactolipid galactosyltransferase(16:1(9Z)/16:0)): 1,2-Diacyl-sn-glycerol (1-(9Z)-octadecenoyl,2-(9Z)-hexadecenoyl, 18:1(9Z)/16:1(9Z)) + Digalactosyl-diacylglycerol(16:1(9Z)/16:0) = Monogalactosyldiacylglycerol (1-(9Z)-octadecenoyl,2-(9Z)-hexadecenoyl, 18:1(9Z)/16:1(9Z)) + 1,2-Diacyl-3-O-galactosyl-sn-glycerol(16:1(9Z)/16:0)
